Autophagosome-lysosome fusion
KEGG network element N02021, Homo sapiens
Type: Reference

Definition:
RAB7A+CLN3 == PLKHM1 == HOPS == LC3

Steps:
1. RAB7A+CLN3 forms a complex with PLKHM1 (PLEKHM1).
2. PLKHM1 forms a complex with HOPS (VPS39+VPS41+VPS11+VPS18+VPS16+VPS33A).
3. HOPS forms a complex with LC3 (MAP1LC3A, MAP1LC3B, MAP1LC3B2, MAP1LC3C).

Genes:
* RAB7A; ras-related protein Rab-7a (GeneID 7879)
* CLN3; battenin isoform a (GeneID 1201)
* PLEKHM1; pleckstrin homology domain-containing family M member 1 isoform 1 (GeneID 9842)
* VPS39; vam6/Vps39-like protein isoform a (GeneID 23339)
* VPS41; vacuolar protein sorting-associated protein 41 homolog isoform 1 (GeneID 27072)
* VPS11; vacuolar protein sorting-associated protein 11 homolog isoform 1 (GeneID 55823)
* VPS18; vacuolar protein sorting-associated protein 18 homolog (GeneID 57617)
* VPS16; vacuolar protein sorting-associated protein 16 homolog isoform 1 (GeneID 64601)
* VPS33A; vacuolar protein sorting-associated protein 33A isoform 1 (GeneID 65082)
* MAP1LC3A; microtubule-associated protein 1 light chain 3 alpha isoform a (GeneID 84557)
* MAP1LC3B; microtubule-associated protein 1 light chain 3 beta (GeneID 81631)
* MAP1LC3B2; microtubule-associated protein 1 light chain 3 beta 2 (GeneID 643246)
* MAP1LC3C; microtubule-associated protein 1 light chain 3 gamma (GeneID 440738)

Network maps:
* Lysosome biogenesis (nt06550)

Pathways:
* Lysosome biogenesis (hsa04142)

References:
* Ito-Silva VI et al. The autophagy proteome in the brain. J Neurochem 169:e16204 (2025) doi:10.1111/jnc.16204
* Yasa S et al. CLN3 regulates endosomal function by modulating Rab7A-effector interactions. J Cell Sci 133:jcs234047 (2020) doi:10.1242/jcs.234047
